Curated chemical-gene interactions, Comparative Toxicogenomics Database
Organism: Chrysemys picta

Interactions in context:
- the compound inhibits the reaction [[6-fluorotestosterone co-treated with Norgestrel] binds to and results in increased activity of AR protein] (PMID 33049310)
- the compound binds to and results in decreased activity of ESR1 protein (PMID 33049310)

Compound: d,d-T80-prallethrin (MeSH C055818)
